Organism: Escherichia coli O1:K1 / APEC

Member: Cytochrome c-552, gene nrfA (Ecok1_40570), UniProt A1AIR1, EC 1.7.2.2
  6 Fe(III)-[cytochrome c] + NH4(+) + 2 H2O = 6 Fe(II)-[cytochrome c] + nitrite + 8 H(+) [RHEA:13089]
  Cofactors: Ca(2+), heme c
  Location: Periplasm
  Evidence for the pathway: by sequence model

Pathway: nitrate reduction (assimilation) (nitrogen metabolism) in Escherichia coli O1:K1 / APEC.
